# Benz[a]anthracene
KEGG compound C14317
Also called: 1,2-Benzanthracene

[Properties]
- Formula: C18H12
- Exact mass: 228.0939
- Mol weight: 228.29

[Cross-references]
- CAS: 56-55-3
- PubChem: 17395317
- ChEBI: 51348
- NIKKAJI: J2.320E
